pold1 (ZFIN:ZDB-GENE-060429-1)
GO-CAM causal activity model. Organism: Danio rerio.

Annotated activities:
- pold1 acts causally upstream of or within DNA replication [mutant phenotype: PMID 16096653]